Curated chemical-gene interactions, Comparative Toxicogenomics Database
Organism: Homo sapiens

The compound results in increased expression of mRNA:
- ESR1, HSD3B1, PROK1 (PMID 33314207)

Effects on cell and tissue processes:
- the compound affects placenta development, in Trophoblasts (PMID 33314207)
- the compound results in increased positive regulation of progesterone secretion, in Trophoblasts (PMID 33314207)

Compound: dibenzothiophene (MeSH C016366)
